sptbn5 (ZFIN:ZDB-GENE-131121-26)
Organism: Danio rerio
Type: Gene Ontology causal activity model

Annotated activities:
- sptbn5 acts causally upstream of or within retina development in camera-type eye [PMID 30924555]
- sptbn5 acts causally upstream of or within glial cell development [PMID 30924555]